MNXR175174: xenobiotic-transporting ATPase

Reaction: H(+) [side 1] + ADP [side 1] + thiolactomycin [side 2] + phosphate [side 1] = ATP [side 1] + thiolactomycin [side 1] + H2O [side 1]
Mass and charge balanced. Transport between compartments.
Compounds:
- H(+) (MNXM1; mnx:PROTON), H, charge 1, SMILES [H+]
- ADP (MNXM40333; chebi:456216), C10H12N5O10P2, charge -3, SMILES NC1=NC=NC2=C1N=CN2[C@@H]1O[C@H](COP(=O)([O-])OP(=O)([O-])[O-])[C@@H](O)[C@H]1O
- thiolactomycin (MNXM740936; metacycM:CPD0-1242), C11H14O2S, charge 0, SMILES C=C/C(C)=C/[C@@]1(C)SC(O)=C(C)C1=O
- phosphate (MNXM9; chebi:43474), HO4P, charge -2, SMILES [H]OP(=O)([O-])[O-]
- ATP (MNXM3; chebi:30616), C10H12N5O13P3, charge -4, SMILES NC1=NC=NC2=C1N=CN2[C@@H]1O[C@H](COP(=O)([O-])OP(=O)([O-])OP(=O)([O-])[O-])[C@@H](O)[C@H]1O
- H2O (WATER; mnx:WATER), H2O, charge 0, SMILES [H]O[H]
EC numbers: 3.6.3.44 (Transferred entry: 7.6.2.2)

The same reaction in each source database:
- ModelSEED rxn18872 (xenobiotic-transporting ATPase; 3.6.3.44-RXN.ce.metaexp.CPD0-1242_CPD0-1242; ATP phosphohydrolase (steroid-exporting); ATP phosphohydrolase (xenobiotic-exporting); MDR protein; Multidrug-resistance protein; P-glycoprotein; PDR protein; multidrug-resistance protein; pleiotropic-drug-resistance protein; steroid-transporting ATPase): H2O [inside] + ATP [inside] + Thiolactomycin [inside] = ADP [inside] + Phosphate [inside] + H+ [inside] + Thiolactomycin [outside]
